procollagen-lysine 5-dioxygenase
EC 1.14.11.4
Class: Oxidoreductases > Acting on paired donors, with incorporation or reduction of molecular oxygen > With 2-oxoglutarate as one donor, and incorporation of one atom of oxygen into each donor
Systematic name: [procollagen]-L-lysine,2-oxoglutarate:oxygen oxidoreductase (5-hydroxylating)
Also called: lysine hydroxylase; lysine,2-oxoglutarate 5-dioxygenase; protocollagen lysine dioxygenase; collagen lysine hydroxylase; lysine-2-oxoglutarate dioxygenase; lysyl hydroxylase; lysylprotocollagen dioxygenase; protocollagen lysyl hydroxylase; peptidyl-lysine, 2-oxoglutarate: oxygen oxidoreductase; peptidyllysine, 2-oxoglutarate:oxygen 5-oxidoreductase; protocollagen lysine hydroxylase; procollagen-L-lysine,2-oxoglutarate:oxygen oxidoreductase (5-hydroxylating); L-lysine-[procollagen],2-oxoglutarate:oxygen oxidoreductase (5-hydroxylating)

Reaction:
  [procollagen]-L-lysine + 2-oxoglutarate + O2 = [procollagen]-(2S,5R)-5-hydroxy-L-lysine + succinate + CO2

Reactions in KEGG:
  Protein lysine + 2-Oxoglutarate + Oxygen <=> Procollagen 5-hydroxy-L-lysine + Succinate + CO2 (R03376)

Substrates:
  [procollagen]-L-lysine; 2-oxoglutarate; O2

Products:
  [procollagen]-(2S,5R)-5-hydroxy-L-lysine; succinate; CO2

Pathways:
  Lysine degradation (map00310)
  Metabolic pathways (map01100)

Comment:
  Requires Fe2+ and ascorbate.

Orthologs:
  Mimivirus procollagen lysyl hydroxylase and glycosyltransferase (L230, K21236)
  lysyl hydroxylase/galactosyltransferase/glucosyltransferase (PLOD3, K13646): human PLOD3
  procollagen-lysine,2-oxoglutarate 5-dioxygenase 1 (PLOD1, K00473): human PLOD1
  procollagen-lysine,2-oxoglutarate 5-dioxygenase, invertebrate (PLODN, K13647)
  procollagen-lysine,2-oxoglutarate 5-dioxygenase 2 (PLOD2, K13645): human PLOD2

History:
  EC 1.14.11.4 created 1972, modified 1983

References:
  Hausmann E. Cofactor requirements for the enzymatic hydroxylation of lysine in a polypeptide precursor of collagen. Biochim Biophys Acta 133:591-3 (1967) PMID:6033801
  Rhoads RE and Udenfriend S. Decarboxylation of alpha-ketoglutarate coupled to collagen proline hydroxylase. Proc Natl Acad Sci U S A 60:1473-8 (1968) PMID:5244754
  Puistola U et al. Studies on the lysyl hydroxylase reaction. I. Initial velocity kinetics and related aspects. Biochim Biophys Acta 611:40-50 (1980) PMID:6766066
  Puistola U et al. Studies on the lysyl hydroxylase reaction. II. Inhibition kinetics and the reaction mechanism. Biochim Biophys Acta 611:51-60 (1980) PMID:6766067
